A compound

[Properties]
Formula: C8H18O2
Exact mass: 146.1307
Mol weight: 146.2273

[Classification]
Lipids > FA  Fatty acyls > FA05 Fatty alcohols

Name of this compound: Octane-1,8-diol
KEGG compound C14218
Also called: 1,8-Octanediol

[Cross-references]
CAS: 629-41-4
PubChem: 7847028
ChEBI: 44630
LIPIDMAPS: LMFA05000683
PDB-CCD: ODI[PDBj]
NIKKAJI: J96.516B
